MNXR178959: TRANS-RXNAVI-26732.ce.brachyexp.1-KESTOTRIOSE_1-KESTOTRIOSE

Reaction: H(+) (MNXM1) [side 1] + ADP (MNXM40333) [side 1] + 1(F)-beta-D-fructosylsucrose (MNXM6568) [side 1] + phosphate (MNXM9) [side 1] = ATP (MNXM3) [side 1] + 1(F)-beta-D-fructosylsucrose (MNXM6568) [side 2] + H2O (WATER) [side 1]
Mass and charge balanced. Transport between compartments.
Compounds:
- H(+) (MNXM1; mnx:PROTON), H, charge 1, SMILES [H+]
- ADP (MNXM40333; chebi:456216), C10H12N5O10P2, charge -3, SMILES NC1=NC=NC2=C1N=CN2[C@@H]1O[C@H](COP(=O)([O-])OP(=O)([O-])[O-])[C@@H](O)[C@H]1O
- 1(F)-beta-D-fructosylsucrose (MNXM6568; chebi:16885), C18H32O16, charge 0, SMILES OC[C@H]1O[C@@](CO)(OC[C@@]2(O[C@H]3O[C@H](CO)[C@@H](O)[C@H](O)[C@H]3O)O[C@H](CO)[C@@H](O)[C@@H]2O)[C@@H](O)[C@@H]1O
- phosphate (MNXM9; chebi:43474), HO4P, charge -2, SMILES [H]OP(=O)([O-])[O-]
- ATP (MNXM3; chebi:30616), C10H12N5O13P3, charge -4, SMILES NC1=NC=NC2=C1N=CN2[C@@H]1O[C@H](COP(=O)([O-])OP(=O)([O-])OP(=O)([O-])[O-])[C@@H](O)[C@H]1O
- H2O (WATER; mnx:WATER), H2O, charge 0, SMILES [H]O[H]

The same reaction in each source database:
- ModelSEED rxn29739 (TRANS-RXNAVI-26732.ce.brachyexp.1-KESTOTRIOSE_1-KESTOTRIOSE): H2O [inside] + ATP [inside] + 1F-beta-D-Fructosylsucrose [outside] = ADP [inside] + Phosphate [inside] + H+ [inside] + 1F-beta-D-Fructosylsucrose [inside]
